MNXR169675: reaction in the MetaNetX namespace

Reaction: (9Z)-octadecenoyl-CoA + dopamine = H(+) + N-(9Z-octadecanoyl)-dopamine + CoA
Mass and charge balanced.
Compounds:
- (9Z)-octadecenoyl-CoA (MNXM1364155; chebi:57387), C39H64N7O17P3S, charge -4, SMILES CCCCCCCC/C=C\CCCCCCCC(=O)SCCNC(=O)CCNC(=O)[C@H](O)C(C)(C)COP(=O)([O-])OP(=O)([O-])OC[C@H]1O[C@@H](N2C=NC3=C2N=CN=C3N)[C@H](O)[C@@H]1OP(=O)([O-])[O-]
- dopamine (MNXM205; chebi:59905), C8H12NO2, charge 1, SMILES [NH3+]CCC1=CC=C(O)C(O)=C1
- H(+) (MNXM1; mnx:PROTON), H, charge 1, SMILES [H+]
- N-(9Z-octadecanoyl)-dopamine (MNXM63917; chebi:31883), C26H43NO3, charge 0, SMILES CCCCCCCC/C=C\CCCCCCCC(=O)NCCC1=CC=C(O)C(O)=C1
- CoA (MNXM727276; chebi:57287), C21H32N7O16P3S, charge -4, SMILES CC(C)(COP(=O)([O-])OP(=O)([O-])OC[C@H]1O[C@@H](N2C=NC3=C2N=CN=C3N)[C@H](O)[C@@H]1OP(=O)([O-])[O-])[C@@H](O)C(=O)NCCC(=O)NCCS

The same reaction in each source database:
- Rhea 51380: dopamine + (9Z)-octadecenoyl-CoA = N-(9Z-octadecanoyl)-dopamine + CoA + H(+)
